isopentadecanoyl-CoA + L-cysteate + H(+) = 3-oxocapnine + CO2 + CoA
Rhea reaction RHEA:81571

Left side:
- isopentadecanoyl-CoA [isopentadecanoyl-CoA(4−)]: CHEBI:70827; formula C36H60N7O17P3S, charge -4; SMILES CC(C)CCCCCCCCCCCC(=O)SCCNC(=O)CCNC(=O)[C@H](O)C(C)(C)COP(=O)([O-])OP(=O)([O-])OC[C@H]1O[C@@H](n2cnc3c(N)ncnc32)[C@H](O)[C@@H]1OP(=O)([O-])[O-]
- L-cysteate [L-cysteate(1−)]: CHEBI:58090; formula C3H6NO5S, charge -1; SMILES [NH3+][C@@H](CS(=O)(=O)[O-])C(=O)[O-]
- H(+) [hydron]: CHEBI:15378; formula H, charge 1; SMILES [H+]
Right side:
- 3-oxocapnine [2-amino-3-oxo-15-methylhexadecane-1-sulfonate]: CHEBI:231947; formula C17H35NO4S, charge 0; SMILES CC(C)CCCCCCCCCCCC(=O)[C@@H]([NH3+])CS(=O)(=O)[O-]
- CO2 [carbon dioxide]: CHEBI:16526; formula CO2, charge 0; SMILES O=C=O
- CoA [coenzyme A(4−)]: CHEBI:57287; formula C21H32N7O16P3S, charge -4; SMILES CC(C)(COP(=O)([O-])OP(=O)([O-])OC[C@H]1O[C@@H](n2cnc3c(N)ncnc32)[C@H](O)[C@@H]1OP(=O)([O-])[O-])[C@@H](O)C(=O)NCCC(=O)NCCS
Reaction SMILES (left to right): CC(C)CCCCCCCCCCCC(=O)SCCNC(=O)CCNC(=O)[C@H](O)C(C)(C)COP(=O)([O-])OP(=O)([O-])OC[C@H]1O[C@@H](N2C=NC3=C2N=CN=C3N)[C@H](O)[C@@H]1OP(=O)([O-])[O-].[NH3+][C@@H](CS(=O)(=O)[O-])C(=O)[O-].[H+]>>CC(C)CCCCCCCCCCCC(=O)[C@@H]([NH3+])CS(=O)(=O)[O-].O=C=O.CC(C)(COP(=O)([O-])OP(=O)([O-])OC[C@H]1O[C@@H](N2C=NC3=C2N=CN=C3N)[C@H](O)[C@@H]1OP(=O)([O-])[O-])[C@@H](O)C(=O)NCCC(=O)NCCS
Status: approved, chemically balanced.

Enzymes curated in Swiss-Prot (1 proteins, 1 organisms):
- Capnocytophaga ochracea (strain ATCC 27872 / DSM 7271 / CCUG 9716 / JCM 12966 / NCTC 12371 / SS31 / VPI 2845) (Bacteroides ochraceus): capB, Cysteate-C-fatty acyltransferase (C7M8J6; physiological direction left-to-right; experimental; PMID:35414181)

Literature: PMID:35414181
